Pathway figure: PPARG as a new therapeutic target in inflammatory bowel diseases
Paper: PPARγ as a new therapeutic target in inflammatory bowel diseases. L Dubuquoy, et al. Gut. 2006 Sep;55(9):1341-1349. PMC1860011, Figure 2
Candidate Homo sapiens genes, from OCR of the figure and alias matching: FOS, JUN, VCAM1, ICAM1

Caption: Interferences of peroxisome proliferator activated receptor γ (PPARγ) with inflammatory signalling pathways. PPARγ inhibits nuclear factor κB (NFκB) signalling pathway through interactions with NFκB, the inhibitory protein called IκB, and CBP, a coactivator of p65. The MAPK pathway is also regulated by PPARγ, which reduces JNK and p38 activation and inhibits the transcription factors c‐jun, c‐fos, and nuclear factor of activated T cell (NFAT). Regulation of these main signalling pathways results in inhibition of cytokine and chemokine production, cell proliferation, and adhesion molecule expression (mainly VCAM‐1), which decrease inflammatory cell recruitment in inflamed tissues. 15dPGJ2, 15‐deoxy‐Δ12,14‐prostaglandin J2; PUFAs, polyunsaturated fatty acids; 5‐ASA, 5‐aminosalicylic acid.
